Operon: flk
Organism: Escherichia coli K-12 MG1655
Source: RegulonDB 14.5
Location: 2437950-2438945, forward strand
Promoter sequences: the transcription start is the capital letter

Genes in order:
1. flk (b2321): putative flagella assembly protein

Transcription units:
- flk, from promoter flKp, start -38 from flk, sequence gtttgtgttacctgtatgagacgagagttaaccggacaagtgtgccataatctcgcggccAggcatacttgcgaagatttc. Weak evidence, PMID 2681152.
